A human disease entry

## Genes
  MED11 (mediator complex subunit 11)

This disease is Neurodegeneration with developmental delay, early respiratory failure, myoclonic seizures, and brain abnormalities.
KEGG disease H02680
Category: Congenital malformation

Neurodegeneration with developmental delay, early respiratory failure, myoclonic seizures, and brain abnormalities (NDDRSB) is characterized by microcephaly, profound neurodevelopmental impairment, exaggerated startle response, myoclonic seizures, progressive widespread neurodegeneration, and premature death. It has been reported that mutations in MED11 cause this disease. MED11 encodes a subunit of mediator (MED) multisubunit-complex that modulates the activity of the transcriptional machinery.

## Classification
  Human diseases in ICD-11 classification > 20 Developmental anomalies > Multiple developmental anomalies or syndromes > LD20  Syndromes with central nervous system anomalies as a major feature

## Cross-references
  ICD-11: LD20.Y
  OMIM: 620327

## References
  Cali E et al. A homozygous MED11 C-terminal variant causes a lethal neurodegenerative disease. Genet Med 24:2194-2203 (2022) doi:10.1016/j.gim.2022.07.013
